MNXR150853: CDP-2,3-bis-(O-phytanyl)-sn-glycerol:1L-myo-inositol 1-phosphate 1-sn-archaetidyltransferase

Reaction: CMP (MNXM1103302) + H(+) (MNXM1) + saturated 1-archaetidyl-1D-myo-inositol 3-phosphate (MNXM728778) = 1D-myo-inositol 3-phosphate (MNXM1364686) + CDP-2,3-bis-O-(phytanyl)-sn-glycerol (MNXM728574)
Mass and charge balanced.
Compounds:
- CMP (MNXM1103302; chebi:60377), C9H12N3O8P, charge -2, SMILES NC1=NC(=O)N([C@@H]2O[C@H](COP(=O)([O-])[O-])[C@@H](O)[C@H]2O)C=C1
- H(+) (MNXM1; mnx:PROTON), H, charge 1, SMILES [H+]
- saturated 1-archaetidyl-1D-myo-inositol 3-phosphate (MNXM728778; chebi:74006), C49H97O14P2, charge -3, SMILES CC(C)CCC[C@@H](C)CCC[C@@H](C)CCC[C@@H](C)CCOC[C@@H](COP(=O)([O-])O[C@@H]1[C@H](O)[C@H](OP(=O)([O-])[O-])[C@@H](O)[C@H](O)[C@H]1O)OCC[C@H](C)CCC[C@H](C)CCC[C@H](C)CCCC(C)C
- 1D-myo-inositol 3-phosphate (MNXM1364686; chebi:58401), C6H11O9P, charge -2, SMILES O=P([O-])([O-])O[C@@H]1[C@@H](O)[C@H](O)[C@@H](O)[C@H](O)[C@@H]1O
- CDP-2,3-bis-O-(phytanyl)-sn-glycerol (MNXM728574; chebi:74004), C52H99N3O13P2, charge -2, SMILES CC(C)CCC[C@@H](C)CCC[C@@H](C)CCC[C@@H](C)CCOC[C@@H](COP(=O)([O-])OP(=O)([O-])OC[C@H]1O[C@@H](N2C=CC(N)=NC2=O)[C@H](O)[C@@H]1O)OCC[C@H](C)CCC[C@H](C)CCC[C@H](C)CCCC(C)C
EC numbers: 2.7.8.39 (archaetidylinositol phosphate synthase)

The same reaction in each source database:
- KEGG R10464 (CDP-2,3-bis-(O-phytanyl)-sn-glycerol:1L-myo-inositol 1-phosphate 1-sn-archaetidyltransferase): CDP-2,3-bis-(O-phytanyl)-sn-glycerol + 1D-myo-Inositol 3-phosphate <=> CMP + 1-Archaetidyl-1D-myo-inositol 3-phosphate
- MetaCyc RXN-14403: CDP-2,3-bis-O-phytanyl-sn-glycerol + 1D-myo-inositol 3-monophosphate => 2,3-bis-O-phytanyl-sn-glycero-1-phospho-1'-myo-inositol 3-phosphate + CMP + H+
- Rhea 36823: CDP-2,3-bis-O-(phytanyl)-sn-glycerol + 1D-myo-inositol 3-phosphate = saturated 1-archaetidyl-1D-myo-inositol 3-phosphate + CMP + H(+)
- ModelSEED rxn40258 (CDP-2,3-bis-(O-phytanyl)-sn-glycerol:1L-myo-inositol 1-phosphate 1-sn-archaetidyltransferase): Inositol 3-phosphate + CDP-2,3-bis-(O-phytanyl)-sn-glycerol = CMP + H+ + 1-Archaetidyl-1D-myo-inositol 3-phosphate
- ModelSEED rxn44994: Inositol 3-phosphate + CDP-2,3-bis-O-(phytanyl)-sn-glycerol = CMP + H+ + 1-saturated archaetidyl-1D-myo-inositol 3-phosphate
